2,3,7,8-tetrachlorodibenzofuran
Cavia porcellus, Comparative Toxicogenomics Database, MeSH C014211

2,3,7,8-tetrachlorodibenzofuran results in increased activity of protein:
- AHR (PMID 25654323)
